Possible Homo sapiens genes, matched automatically to the figure's text: MYD88, MROS, IRAK4, NLRP3, AIM2, IL16

Caption: B. abortus PAMPs trigger MAPK and NF-κB signaling pathways in a MyD88 and IRAK-4-dependent manner which is important in the induction of the first signal and generate inactive form of pro-IL-1β. B. abortus ensures its survival by forming the Brucella-containing vacuole (BCV), which traffics along the endocytic pathway. It is believed that DNA can be released by the type IV secretion system or by the action of GBPs. GBPs mediate bacterial killing resulting in abundant release of bacterial DNA for recognition by AIM2. The released bacterial DNA is then sensed by the cytosolic AIM2 inflammasome. In parallel, infection of host cells with B. abortus can generate ER stress and consequent activation of the sensor IRE1. This sensor induces an increase in mitochondrial ROS and culminates in the release of mitochondrial DAMPs. NLRP3 and AIM2 activation triggers assembly of inflammasomes containing ASC and caspase-1, leading to pro-IL-1β processing and secretion of mature IL-1β.
Paper: The role of NLRP3 and AIM2 in inflammasome activation during Brucella abortus infection. Fernanda M. Marim, et al. Semin Immunopathol. ;39(2):215-223. PMC5233600, F1
Pathway figure: NLRP3 and AIM2 in inflammasome activation during Brucella abortus infection
